ALDH1B1 (Homo sapiens): relations recorded in Comparative Toxicogenomics Database
Pathway Commons computed the links between genes from records about chemicals. Many just mean that two genes share a chemical or a treatment in the cited papers.

ALDH1B1 catalyses a step that follows the step catalysed by ADH1B [PMID 7779080, 12726989, 15499379]; ADH1C [PMID 7779080, 15138216]; ADH4 [PMID 7779080, 19182438]; ALDH2 [PMID 7779080, 10940605]; CGA [PMID 7779080, 22285649]; CYP2E1 [PMID 7779080, 8627510, 18845238].
ALDH1B1 controls consumption of acetaldehyde [PMID 18196, 4065146, 7779080, 10631996, 18983992, 18983993 and 3 more]; propanal [PMID 7779080].
ALDH1B1 has its expression controlled by NOG [PMID 27188386].
ALDH1B1 is affected by 17beta-estradiol [PMID 31614463, 32145629]; 2,3,7,8-tetrachlorodibenzodioxine [PMID 11489354, 17998271, 20106945, 21632981, 22903824, 23864506 and 1 more]; 4,4'-sulfonyldiphenol [PMID 34186270]; 8'-apo-beta,psi-caroten-8'-al [PMID 17034753]; Arsenic Trioxide [PMID 22521957]; Bisphenol B [PMID 34186270]; Glucose [PMID 22314686]; N(alpha)-methyl-L-tryptophan [PMID 31054353]; Silver [PMID 26014281, 27131904]; acrylamide [PMID 32763439]; all-trans-retinoic acid [PMID 15498508]; aristolochic acid A [PMID 33212167]; bisphenol A [PMID 29275510, 30245210, 32145629, 34186270, 34947998, 37567409]; bisphenol F [PMID 34186270]; calcitriol [PMID 26485663]; cisplatin [PMID 27392435]; cobalt dichloride [PMID 19320972, 19376846, 24386269]; copper(II) sulfate [PMID 19549813]; cyclosporin A [PMID 20106945, 25562108, 27989131]; diazinon [PMID 22964155]; dorsomorphin [PMID 27188386]; entinostat [PMID 26272509, 27188386]; formaldehyde [PMID 23649840]; hydrogen peroxide [PMID 20044591]; ivermectin [PMID 32959892].
ALDH1B1 is affected by lead(0) [PMID 19921347]; leflunomide [PMID 28988120]; methyl methanesulfonate [PMID 23649840]; ozone [PMID 23033980]; paracetamol [PMID 25704631, 29067470]; phenobarbital [PMID 35881160]; quercetin [PMID 21632981]; tamibarotene [PMID 15498508]; testosterone enanthate [PMID 17440010]; urethane [PMID 28818685]; valproic acid [PMID 23179753, 24935251, 25979313, 29154799].